(Gal)2 (GalNAc)1 (GlcNAc)1 (Neu5Ac)1
KEGG glycan G02951

[Properties]
  Mass: 1039.9
  Composition: (Gal)2 (GalNAc)1 (GlcNAc)1 (Neu5Ac)1

[Cross-references]
  CCSD
  GlyTouCan: G58793GF
  JCGGDB: JCGG-STR009856
